Organism: Homo sapiens
Source: HPA subcellular, additional location

Members (4):
AFF4, FOXQ1, OTP, YY1

Category: Nuclear bodies;Nucleoli fibrillar center